MNXR111044: Phospholipase A2

Reaction: 1-alkyl 2-acylglycerol 3-phosphocholine + H2O = a 1-O-alkyl-sn-glycero-3-phosphocholine + R total 2 position
Not balanced or not checked.

The same reaction in each source database:
- BiGG PLA2 (Phospholipase A2): H+ + R total 2 position + 1-alkyl 2-lysoglycerol 3-phosphocholine = H2O H2O + 1-alkyl 2-acylglycerol 3-phosphocholine
